# N-Acetyl-4-O-acetylneuraminate
KEGG compound C04015

[Properties]
  Formula: C13H21NO10
  Exact mass: 351.1165
  Mol weight: 351.31

[Reactions]
  Acetyl-CoA + N-Acetylneuraminate <=> CoA + N-Acetyl-4-O-acetylneuraminate (R01806, EC 2.3.1.44)
  N-Acetyl-4-O-acetylneuraminate + H2O <=> N-Acetylneuraminate + Acetate (R08600, EC 3.1.1.53)

[Cross-references]
  PubChem: 6721
  ChEBI: 29006 32844
  PDB-CCD: PKM[PDBj]
  J-GLOBAL: J1.616.017B
